Curated chemical-gene interactions, Comparative Toxicogenomics Database
Organism: Homo sapiens

The compound results in decreased expression of mRNA:
- FASN, G6PC1, PCK1, SCD, THRSP (PMID 31312845)
- CYP11A1, CYP21A2, STAR (PMID 22546480)
- CYP17A1, PRKAR1A, TGFB1 (PMID 23254310)
- MT-CO2, COX4I1 (PMID 23696597)
- HSD3B1 (PMID 22966885)
- HSD3B2 (PMID 19900470)

The compound results in increased activity of protein:
- CREB1, ELK1, NOTCH1 (PMID 18791200)
- CASP3, CASP7 (PMID 23254310)
- ESR1, ESR2 (PMID 26139245)
- CREBBP (PMID 22609851)
- CYP3A4 (PMID 23179081)
- NR1I2 (PMID 31312845)
- NR1I3 (PMID 28927721)

The compound results in increased expression of mRNA:
- ALDH1L2, GDF15, SERPINE2, TRIB3 (PMID 22966885)
- ABCB1, CYP2B6 (PMID 31312845)
- CYP11B1 (PMID 19900470)
- CYP3A4 (PMID 23179081)
- RRM1 (PMID 22547773)

The compound binds to protein:
- AR, ESR1, PGR (PMID 14579009)
- NR1I3 (PMID 31312845)
- SHBG (PMID 25349334)

The compound results in decreased expression of protein:
- CYP11A1, STAR (PMID 22546480)
- CYP11B1, CYP11B2 (PMID 23696597)

The compound results in increased expression of protein:
- SERPINA6, SHBG (PMID 16551731)
- PTGS2 (PMID 23132776)

The compound results in decreased activity of protein:
- ABCB1 (PMID 12015757)
- CYP11A1 (PMID 6094274)

The compound affects the localization of protein mutant form:
- NR1I3 (PMID 31312845)

Interactions in context:
- the compound inhibits the reaction [ABCB1 protein results in increased export of Daunorubicin] (PMID 9815696)
- the compound binds to and results in decreased activity of AR protein (PMID 9705896)
- the compound inhibits the reaction [[6-fluorotestosterone co-treated with Norgestrel] binds to and results in increased activity of AR protein] (PMID 33049310)
- the compound inhibits the reaction [Dihydrotestosterone binds to AR protein] (PMID 14579009)
- [Doxorubicin co-treated with Vincristine co-treated with Etoposide co-treated with the compound] results in decreased expression of BAX protein (PMID 9815696)
- [Doxorubicin co-treated with Vincristine co-treated with Etoposide co-treated with the compound] results in decreased expression of BCL2 protein (PMID 9815696)
- the compound results in increased expression of and results in increased localization of CCNB1 protein (PMID 18509009)
- the compound inhibits the reaction [8-Bromo Cyclic Adenosine Monophosphate results in increased expression of CYP11A1 mRNA] (PMID 22546480)
- the compound affects the reaction [8-Bromo Cyclic Adenosine Monophosphate results in increased expression of CYP11B1 mRNA] (PMID 22546480)
- the compound inhibits the reaction [8-Bromo Cyclic Adenosine Monophosphate results in increased expression of CYP17A1 mRNA] (PMID 22546480)
- the compound inhibits the reaction [8-Bromo Cyclic Adenosine Monophosphate results in increased expression of CYP21A2 mRNA] (PMID 22546480)
- CYP2B6 gene polymorphism affects the abundance of the compound (PMID 23524664)
- CYP2B6 protein affects the abundance of the compound (PMID 23524664)
- [the compound co-treated with NR1I3 protein alternative form] results in increased expression of CYP2B6 mRNA (PMID 31312845)
- [the compound co-treated with NR1I3 protein mutant form] results in increased expression of CYP2B6 mRNA (PMID 31312845)
- the compound promotes the reaction [NR1I2 protein results in increased expression of CYP3A4 mRNA] (PMID 23179081)
- [the compound results in increased activity of NR1I2 protein] which results in increased expression of CYP3A4 mRNA (PMID 31312845)
- NR1I2 protein promotes the reaction [the compound results in increased expression of CYP3A4 mRNA] (PMID 23179081)
- ESR1 protein promotes the reaction [the compound results in increased expression of SERPINA6 protein] (PMID 16551731)
- ESR1 protein promotes the reaction [the compound results in increased expression of SHBG protein] (PMID 16551731)
- the compound binds to and results in increased activity of ESR1 protein (PMID 33049310)
- the compound inhibits the reaction [Estradiol binds to ESR1 protein] (PMID 14579009, 8930550)
- the compound binds to and results in increased activity of ESR2 protein (PMID 33049310)
- the compound inhibits the reaction [GSTP1 protein results in increased metabolism of 1-chloro-2,4-dinitrobenzene-glutathione conjugate] (PMID 23769903)
- the compound inhibits the reaction [8-Bromo Cyclic Adenosine Monophosphate results in increased expression of HSD3B2 mRNA] (PMID 22546480)
- IFNB1 protein results in increased susceptibility to the compound (PMID 23507702)
- the compound promotes the reaction [IFNB1 protein results in decreased secretion of Hydrocortisone] (PMID 23507702)
- the compound promotes the reaction [NCOA1 protein binds to NR1I2 protein] (PMID 23179081)
- the compound promotes the reaction [NCOA1 protein binds to NR1I3 protein] (PMID 31312845)
- the compound promotes the reaction [NCOA3 protein binds to NR1I3 protein] (PMID 31312845)
- the compound binds to and results in increased activity of NR1I2 protein (PMID 33049310)
- the compound binds to and results in increased activity of NR1I3 protein alternative form (PMID 31312845)
- the compound inhibits the reaction [ethyl (5-(diethylglycyl)-10,11-dihydro-5H-dibenzo(b,f)azepin-3-yl)carbamate results in decreased activity of NR1I3 protein] (PMID 31312845)
- the compound inhibits the reaction [Progesterone binds to PGR protein] (PMID 14579009)
- RRM1 protein results in decreased susceptibility to the compound (PMID 22547773)
- the compound inhibits the reaction [8-Bromo Cyclic Adenosine Monophosphate results in increased expression of STAR mRNA] (PMID 22546480)
- [Doxorubicin co-treated with Vincristine co-treated with Etoposide co-treated with the compound] results in decreased expression of TP53 protein (PMID 9815696)

Effects on cell and tissue processes:
- the compound results in increased apoptotic DNA fragmentation, in Adrenal Cortex, Cells, Cultured (PMID 18030749)
- the compound results in increased apoptotic DNA fragmentation, in Adrenal Cortex, Tumor Cells, Cultured (PMID 18030749)
- the compound results in increased apoptotic process, in Adrenal Cortex, Cells, Cultured (PMID 18030749)
- the compound results in increased cell death, in Blood, Cell Line, Tumor (PMID 27099147)
- the compound results in decreased cell population proliferation, in Adrenal Cortex, Cell Line, Tumor (PMID 8453685)
- ESR1 protein affects the reaction [the compound results in increased cellular metabolic process], in MCF-7 Cells (PMID 34208714)
- the compound results in increased cellular metabolic process, in MCF-7 Cells (PMID 34208714)
- the compound inhibits the reaction [Estradiol results in increased positive regulation of cell population proliferation], in MCF-7 Cells (PMID 28531659)
- the compound results in increased positive regulation of cell population proliferation, in MCF-7 Cells (PMID 28531659)
- the compound results in increased positive regulation of intracellular estrogen receptor signaling pathway, in Ovary, Cell Line, Tumor (PMID 26139245)

Compound: Mitotane (MeSH D008939)
